Pathway: 7-cyano-7-deazaguanine biosynthesis
Organism: Prochlorococcus marinus (strain AS9601)

Class: Purine metabolism

Member: 7-cyano-7-deazaguanine synthase, gene queC (A9601_19011), UniProt A2BTS3, EC 6.3.4.20
  7-carboxy-7-carbaguanine + NH4(+) + 2 ATP => 7-cyano-7-carbaguanine + 2 AMP + 2 diphosphate + 2 H(+) [RHEA:27982]
  7-carboxy-7-carbaguanine + ATP + H(+) => 7-carboxyadenylyl-7-carbaguanine + diphosphate [RHEA:85175]
  7-carboxyadenylyl-7-carbaguanine + NH4(+) => 7-amido-7-carbaguanine + AMP + 2 H(+) [RHEA:85179]
  7-amido-7-carbaguanine + ATP => 7-iminomethyladenylyl-7-carbaguanine + diphosphate [RHEA:85183]
  7-iminomethyladenylyl-7-carbaguanine => 7-cyano-7-carbaguanine + AMP + H(+) [RHEA:85187]
  Cofactors: Zn(2+)
  Evidence for the pathway: by sequence model
